Essential element imbalance leads to reproductive failure via oxidative stress
Adverse outcome pathway 521, AOP-Wiki

Events in order:
1. Molecular initiating event: Increased, essential element imbalance [molecular level]
2. Key event: Increase, Reactive oxygen species [cellular level]
3. Key event: Increase, Oxidative Stress [molecular level]
4. Key event: Increase, Lipid peroxidation [molecular level]
5. Key event: Increased, histomorphological alteration of testis [tissue level]
6. Key event: Impaired, Spermatogenesis [organ level]
7. Adverse outcome: Decreased, Viable Offspring [individual level]

Causal links:
- Increased, essential element imbalance leads to Increase, Reactive oxygen species (adjacent)
- Increase, Reactive oxygen species leads to Increase, Oxidative Stress (adjacent)
- Increase, Oxidative Stress leads to Increase, Lipid peroxidation (adjacent)
- Increase, Lipid peroxidation leads to Increased, histomorphological alteration of testis (adjacent)
- Increased, histomorphological alteration of testis leads to Impaired, Spermatogenesis (adjacent)
- Impaired, Spermatogenesis leads to Decreased, Viable Offspring (adjacent)
- Increase, Reactive oxygen species leads to Increase, Lipid peroxidation (non-adjacent)

Prototypical stressors: Cadmium (CAS 7440-43-9); Heavy metals (cadmium, lead, copper, iron, nickel)

Taxa (evidence): Murinae gen. sp. (high)
Life stages: Adult, reproductively mature (high), Adult (high), Adults (high)
Sex: Male (high)

Background:
This AOP was developed as part of an Environmental Protection Agency effort to increase the impact of AOPs published in the peer-reviewed literature, but heretofore unrepresented in the AOP-Wiki, by facilitating their entry and update. The originating work for this AOP was da Silva, J., Goncalves, R. V., de Melo, F. C. S. A., Sarandy, M. M., & da Matta, S. L. P. (2021). Cadmium exposure and testis susceptibility: A systematic review in murine models. Biological Trace Element Research, 199(7), 2663-2676. This publication, and the work cited within, were used create and support this AOP and its respective KE and KER pages.
The originating authors acknowledged that Cd induces testicular damages however the impact of Cd on the testicular architecture and the mechanisms involved in this damaging process were not clear. They went on to acknowledge that it remains poorly understood if there is a relationship between dose, route, and time of exposure and the injury intensity. Therefore, they conducted a systematic review to assess whether Cd exposure (in any dose, route, and time of exposure) caused significant testicular tissue alterations, including any outcome of testicular histomorphology, as well as molecular, biochemical, and hormonal evaluations in order to understand the mechanisms involved in the histomorphological changes, in murine models. The authors felt this was extremely important in order to provide a direction for future research in this field and the development of decision making for therapeutic alternatives on the treatment of testicular injuries.

Development strategy:
The authors perfromed a bibliography search using the electronic databases Medline/PubMed (https://www.ncbi.nlm.nih.gov/pubmed) and Scopus (https://www.scopus.com/
home.uri), on September 21, 2018, at 2:13 p.m. For all databases, the search filters were based on three complementary levels: (i) animals, (ii) testis, and (iii) cadmium,
which were combined by Boolean connectors [AND]. An initial selection based on title and abstract was performed where pre-clinical studies in murine models were included that assessed the Cd effect on testicular architecture that did or did not perform molecular, biochemical, and/or hormonal analyses. All timings, frequencies, routes, and dosages of Cd (and compounds)exposure were eligible for inclusion. The authors excluded studies that didn't evaluate the Cd exposure in the testicular histomorphology of murine models. Data extraction was based on (i) characteristics of publication: authors, publication year, and country; (ii) characteristics of the experimental animals: animal model, age, weight, number of animals, number of animals per group, and number of groups; (iii) exposure: compounds, doses, periodicity of administration, route, duration, and existence of a control group; (iv) main histomorphological outcomes and analyses as well as the main molecular, biochemical, and hormonal results related with the histomorphological alterations; and (v) secondary outcomes. The quality of the studies was assessed by the criteria described on the SYRCLE’s Risk of Bias (RoB) tool (Systematic Review Centre for Laboratory Animal Experimentation) designed specifically for animal studies. Thirty-seven (37) records were included in the systematic review.
The scope of this project was limited to representing the AOP(s) as presented in the originating publication. No editorilization The literature used to support this AOP and its constituent pages began with the originating publication and followed to the primary, secondary, and tertiary works cited therein.
KE and KER page creation and re-use was determined using Handbook principles where page re-use was preferred. Once a baseline level of information was populated for the AOP the authors of the originating publication were contacted for collaboration.
Efforts were made not to editorialize or otherwise add any content to the AOP or its constituent pages that weren’t provided in the primary, secondary, or tertiary literature. In some cases, however, descriptive content was added to pages e.g., assays on a KE page, even if they weren’t specifically provided in the literature stemming from the originating publication.

Domain of applicability:
Taxonomic applicability: Murine models were the focus of the originating publication however the broader concepts likely apply to broader taxonomic groups.
Life stage applicability: The originating publication dealt with adult, reproductively mature organisms since the KEs were investigated in testis tissues and cells.
Sex applicability: Limited to male sex as constrained by testis.
In vitro data is used to support these domains.

Known modulating factors:
Modulating Factor (MF) | Influence or Outcome | KER(s) involved
| |